Relations of Homo sapiens PARP1 in HumanCyc, through Pathway Commons
The pairs below are inferred automatically from reactions and complexes. Any citations are for those, not for the pair itself.

PARP1 catalyses a step that precedes the step catalysed by NAMPT [PMID 16783377]; NNMT.
PARP1 controls production of nicotinamide.